A KEGG ortholog group

[Functional classification]
KEGG Orthology (KO) > Brite Hierarchies > Protein families: metabolism > Glycosyltransferases
Glycosyltransferases > N-Glycan biosynthesis > Dol-linked oligosaccharide

This ortholog is glycosyltransferase AglD.
KEGG ortholog K23683
Symbol: aglD
EC: 2.4.1.-

[Cross-references]
COG: COG0463 COG0392
CAZy: GT2

[References]
Abu-Qarn M et al. Haloferax volcanii AglB and AglD are involved in N-glycosylation of the S-layer glycoprotein and proper assembly of the surface layer. J Mol Biol 374:1224-36 (2007) PMID:17996897
